Organism: Homo sapiens
Source: DisGeNet, disease

Members (4):
FOLR1, GLUL, NDUFAF2, SCO2

Category: Central Nervous System Inborn Metabolic Diseases